# 4-Butylresorcinol
KEGG compound C18343
Also called: 4-n-Butylresorcinol; Rucinol (TN)

Properties
  Formula: C10H14O2
  Exact mass: 166.0994
  Mol weight: 166.22

Classification
  Lipids > PK  Polyketides > PK15 Phenolic lipids > PK1503 Alkyl resorcinols and derivatives

Cross-references
  CAS: 18979-61-8
  PubChem: 124489017
